A logical model

- Lck: symbol S_25; in cytosol; initial 0; levels 0-1. lymphocyte specific Src-family protein tyrosine kinase p56lck UniProt ID: P06239 Gene Name: LCK
- CRE: symbol S_26; in cytosol; initial 0; levels 0-1. Transcription factor cAMP response elements (CRE)
- Grb2Sos: symbol S_27; in cytosol; initial 0; levels 0-1. Complex between Grb2 and SOS Growth factor receptor-bound protein 2 UniProt Acces
- CREB: symbol S_28; in cytosol; initial 0; levels 0-1. cAMP responsive element binding protein 1 Cyclic AMP-responsive element-binding protein 1 UniProt ID: P16220 Gene Name: CREB1
- PLCg_act: symbol S_29; in cytosol; initial 0; levels 0-1. Active form of PLCg1 UniProt ID: P19174 Gene Name: PLCG1 Gene ID: 5335
- ZAP70: symbol S_30; in cytosol; initial 0; levels 0-1. zeta-chain (TCR) associated protein kinase 70kDa
- Rlk: symbol S_31; in cytosol; initial 0; levels 0-1
- Rsk: symbol S_32; in cytosol; initial 0; levels 0-1. RPS6KA1 = ribosomal protein S6 kinase, 90kDa, polypeptide 1 UniProt ID: Q15418 Gene Name: RPS6KA1 Gene ID: 6195 RPS6KA2 = ribosomal protein S6 kinase, 90kDa, polypeptide 2
- Ras: symbol S_33; in cytosol; initial 0; levels 0-1. Raspberry Ras-like protein 2 (RAS) UniProt ID: P04388 Gene Name: ras
- LAT: symbol S_34; in cytosol; initial 0; levels 0-1. Linker for Activation of T-cells UniProt ID: O43561 Gene Name: LAT Gene ID: 27040
- RasGRP1: symbol S_35; in cytosol; initial 0; levels 0-1. RAS guanyl-releasing protein 1 UniPro
- IP3: symbol S_36; in cytosol; initial 0; levels 0-1. Inositol 1,4,5-trisphosphate Gene Name: IP3 Gene ID: 24019742
- ERK: symbol S_37; in cytosol; initial 0; levels 0-1. From the paper [1]: MAPK1 = mitogen-activated protein kinase 1 UniProt ID: P28482 Gene Name: MAPK1 Gene ID: 5594 MAPK3 = mitogen-activated protein kinase 3
- NFAT: symbol S_38; in cytosol; initial 0; levels 0-1. nuclear factor of activated T-cells, cytoplasmic, calcineurin-dependent (NFAT homolog)
- Itk: symbol S_39; in cytosol; initial 0; levels 0-1. IL2-inducible T-cell kinase Tyrosine-protein kinase ITK/TSK UniProt ID: Q08881 Gene Name: ITK

Logical rules
- PAGCsk: level 1 if S_18 = 1; otherwise 0
   inputs: TCRbind (inhibits), Fyn (activates)
   PAGCsk is positively regulated by Fyn or TCRbind [1, 2].
- AP1: level 1 if S_19 = 1 and S_22 = 1; otherwise 0
   inputs: Jun (activates), Fos (activates)
   Fos in conjunction with Jun activates the transcription factor AP1 [1].
- PKCth: level 1 if S_9 = 1; otherwise 0
   inputs: DAG (activates)
   DAG positively regulates PKCth [1].
- IkB: level 1 if not (S_21 = 1); otherwise 0
   inputs: IKKbeta (inhibits)
   IKKbeta inhibits Ikb [1].
- TCRbind: level 1 if S_8 = 1 and not (S_7 = 1); otherwise 0
   inputs: TCRlig (activates), cCbl (inhibits)
   TCRlig positively regulates TCRbind [1]. cCbl negatively regulates TCRbind [1].
- Ca: level 1 if S_36 = 1; otherwise 0
   inputs: IP3 (activates)
   IP3 positively regulates Ca [1].
- cCbl: level 1 if S_30 = 1; otherwise 0
   inputs: ZAP70 (activates)
   ZAP70 positively regulates cCbl [1].
- DAG: level 1 if S_29 = 1; otherwise 0
   inputs: PLCg_act (activates)
   PLCg_act indirectly activates DAG [1, 2, 3].
- PLCg_bind: level 1 if S_34 = 1; otherwise 0
   inputs: LAT (activates)
   LAT activates PLCg_bind [1].
- Raf: level 1 if S_33 = 1; otherwise 0
   inputs: Ras (activates)
   Ras activates Raf [1].
- MEK: level 1 if S_11 = 1; otherwise 0
   inputs: Raf (activates)
   Raf activates Mek [1].
- TCRphos: level 1 if S_18 = 1; otherwise 0
   inputs: Fyn (activates)
   Fyn activates TCRphos [1].
- SEK: level 1 if S_3 = 1; otherwise 0
   inputs: PKCth (activates)
   PKCth positively regulates SEK [1].
- Calcin: level 1 if S_6 = 1; otherwise 0
   inputs: Ca (activates)
   Ca activates calcin [1].
- JNK: level 1 if S_14 = 1; otherwise 0
   inputs: SEK (activates)
   SEK activates JNK [1].
- Fyn: level 1 if S_40 = 1 and S_25 = 1 or S_5 = 1 and S_40 = 1; otherwise 0
   inputs: TCRbind (activates), CD45 (activates), Lck (activates)
   LCK and CD45 activates FYN [1]. TCRbind and CD45 activate FYN [1, 2].
- Fos: level 1 if S_37 = 1; otherwise 0
   inputs: ERK (activates)
   ERK activates fos [1].
- Gads: level 1 if S_34 = 1; otherwise 0
   inputs: LAT (activates)
   LAT positively regulates gads [1].
- IKKbeta: level 1 if S_3 = 1; otherwise 0
   inputs: PKCth (activates)
   PKCth positively regulates IKKbeta [1].
- Jun: level 1 if S_17 = 1; otherwise 0
   inputs: JNK (activates)
   JNK activates jun [1].
- Nfkb: level 1 if not (S_4 = 1); otherwise 0
   inputs: IkB (inhibits)
   IkB inhibits NFKB [1].
- SLP76: level 1 if S_20 = 1; otherwise 0
   inputs: Gads (activates)
   Gads activates SLP76 [1].
- Lck: level 1 if S_40 = 1 and S_15 = 1 and not (S_1 = 1); otherwise 0
   inputs: CD8 (activates), PAGCsk (inhibits), CD45 (activates)
   CD45 positively regulates LCK [1]. CD8 positively regulates LCK [1]. PAGCsk negatively regulates LCK [1].
- CRE: level 1 if S_28 = 1; otherwise 0
   inputs: CREB (activates)
   CREB activates CRE [1].
- Grb2Sos: level 1 if S_34 = 1; otherwise 0
   inputs: LAT (activates)
   LAT binds to Grb2Sos [1].
- CREB: level 1 if S_32 = 1; otherwise 0
   inputs: Rsk (activates)
   Rsk positively regulates CREB [1].
- PLCg_act: level 1 if S_30 = 1 and S_31 = 1 and S_10 = 1 and S_24 = 1 or S_39 = 1 and S_10 = 1 and S_30 = 1 and S_24 = 1; otherwise 0
   inputs: Rlk (activates), Itk (activates), PLCg_bind (activates), ZAP70 (activates), SLP76 (activates)
   ZAP70 in conjunction with SLP76 and PLCg_bind and Itk activate PLCg_act [1]. ZAP70 in conjunction with SLP76 and PLCg_bind and Rlk activate PLCg_act [1].
- ZAP70: level 1 if S_13 = 1 and S_25 = 1 and not (S_7 = 1); otherwise 0
   inputs: TCRphos (activates), cCbl (inhibits), Lck (activates)
   Lck positively regulates ZAP70 [1]. TCRphos positively regulates ZAP70 [1]. cCbl inhibits ZAP70 [1].
- Rlk: level 1 if S_25 = 1; otherwise 0
   inputs: Lck (activates)
- Rsk: level 1 if S_37 = 1; otherwise 0
   inputs: ERK (activates)
   ERK positively regulates RSK [1].
- Ras: level 1 if S_35 = 1 or S_27 = 1; otherwise 0
   inputs: Grb2Sos (activates), RasGRP1 (activates)
   Grb2Sos positively regulates Ras [1]. RasGRP1 positively regulates Ras [1].
- LAT: level 1 if S_30 = 1; otherwise 0
   inputs: ZAP70 (activates)
   ZAP70 activates lat [1].
- RasGRP1: level 1 if S_3 = 1 and S_9 = 1; otherwise 0
   inputs: DAG (activates), PKCth (activates)
   DAG in conjunction with PKCth activates RasGRP1 [1].
- IP3: level 1 if S_29 = 1; otherwise 0
   inputs: PLCg_act (activates)
   PLCg_act positively regulates IP3 [1, 2, 3].
- ERK: level 1 if S_12 = 1; otherwise 0
   inputs: MEK (activates)
   MEK positively regulates ERK [1].
- NFAT: level 1 if S_16 = 1; otherwise 0
   inputs: Calcin (activates)
   Calcin positively regulates NFAT [1].
- Itk: level 1 if S_30 = 1 and S_24 = 1; otherwise 0
   inputs: ZAP70 (activates), SLP76 (activates)
   SLP76 activates Itk [1]. ZAP70 positively regulates ITK [1].

This is T-Cell Signaling 2006 (SBML model, repository sybila/biodivine-boolean-models).

Publication: PMID 16464248

Background Structural analysis of cellular interaction networks contributes to a deeper understanding of network-wide interdependencies, causal relationships, and basic functional capabilities. While the structural analysis of metabolic networks is a well-established field, similar methodologies have been scarcely developed and applied to signaling and regulatory networks. Results We propose formalisms and methods, relying on adapted and partially newly introduced approaches, which facilitate a structural analysis of signaling and regulatory networks with focus on functional aspects. We use two different formalisms to represent and analyze interaction networks: interaction graphs and (logical) interaction hypergraphs. We show that, in interaction graphs, the determination of feedback cycles and of all the signaling paths between any pair of species is equivalent to the computation of elementary modes known from metabolic networks. Knowledge on the set of signaling paths and feedback loops facilitates the computation of intervention strategies and the classification of compounds into activators, inhibitors, ambivalent factors, and non-affecting factors with respect to a certain species. In some cases, qualitative effects induced by perturbations can be unambiguously predicted from the network scheme. Interaction graphs however, are not able to capture AND relationships which do frequently occur in interaction networks. The consequent logical concatenation of all the arcs pointing into a species leads to Boolean networks. For a Boolean representation of cellular interaction networks we propose a formalism based on logical (or signed) interaction hypergraphs, which facilitates in particular a logical steady state analysis (LSSA). LSSA enables studies on the logical processing of signals and the identification of optimal intervention points (targets) in cellular networks. LSSA also reveals network regions whose parametrization and initial states are crucial for the dynamic behavior. We have implemented these methods in our software tool CellNetAnalyzer (successor of FluxAnalyzer) and illustrate their applicability using a logical model of T-Cell receptor signaling providing non-intuitive results regarding feedback loops, essential elements, and (logical) signal processing upon different stimuli. Conclusion The methods and formalisms we propose herein are another step towards the comprehensive functional analysis of cellular interaction networks. Their potential, shown on a realistic T-cell signaling model, makes them a promising tool. (part 2 of 2)